# PIAS4 (protein inhibitor of activated STAT 4)

Organism: Homo sapiens
Source: PhosphoSitePlus regulatory sites

Modified sites with a known effect (2):
- S18 phosphorylation: MVMSFRVsDLQMLLG | function: protein degradation; molecular association, regulation | protein binding: AREL1 iso2 (induced) | PMID 27162139
- K35 sumoylation: GRSKSGLkHELVTRA | function: sumoylation; molecular association, regulation; intracellular localization | process: transcription, induced | protein binding: PML (disrupted) | note: induces sumoylation of Tcf-4 | PMID 15831457

Protein type: EC 6.3.2.-; Nuclear receptor co-regulator; SUMO LIGASE; SUMO conjugating system; SUMO ligase; Transcription, coactivator/corepressor
UniProt: Q8N2W9
